KRTAP2-1 (Homo sapiens): relations recorded in Comparative Toxicogenomics Database

KRTAP2-1 is affected by 17alpha-ethynylestradiol [PMID 18936297, 20170705]; Resveratrol [PMID 23557933]; aflatoxin B1 [PMID 27153756]; benzo[a]pyrene [PMID 27901495, 30157460]; bisphenol A [PMID 20170705, 29275510]; curcumin [PMID 17999991]; formaldehyde [PMID 28937961]; fulvestrant [PMID 31601247].